Organism: Rhodopseudomonas palustris (strain BisB18)

Sub-pathway: AMP from IMP
Step 1 of 2: Adenylosuccinate synthetase, gene purA (RPC_4086), UniProt Q20Z24, EC 6.3.4.4
  IMP + L-aspartate + GTP = N(6)-(1,2-dicarboxyethyl)-AMP + GDP + phosphate + 2 H(+) [RHEA:15753]
  Cofactors: Mg(2+)
  Location: Cytoplasm
  Evidence for the pathway: by sequence model

Pathway: AMP biosynthesis via de novo pathway (purine metabolism) in Rhodopseudomonas palustris (strain BisB18).
